# trans -4-hydroxy-L-proline degradation II (PWY-5159)

Organism: Pseudomonas aeruginosa PAO1
Source: PAMDB

## Proteins
hypothetical protein (PA1268); probable oxidoreductase (PA1266); probable aldehyde dehydrogenase (PA2217)

## Metabolites
Hydrogen ion; Water; NADPH; NADP+; Ammonium; 2,5-dioxopentanoate; cis-4-hydroxy-D-proline; alpha-Ketoglutarate; 1-pyrroline-4-hydroxy-2-carboxylate; Hydroxyproline